Organism: Rattus norvegicus (Rat)

Member: Cholesterol side-chain cleavage enzyme, mitochondrial, gene Cyp11a1, UniProt P14137, EC 1.14.15.6
  6 reduced [adrenodoxin] + cholesterol + 3 O2 + 6 H(+) => 4-methylpentanal + pregnenolone + 6 oxidized [adrenodoxin] + 4 H2O [RHEA:35739]
  2 reduced [adrenodoxin] + cholesterol + O2 + 2 H(+) => (22R)-hydroxycholesterol + 2 oxidized [adrenodoxin] + H2O [RHEA:34335]
  (22R)-hydroxycholesterol + 2 reduced [adrenodoxin] + O2 + 2 H(+) => (20R,22R)-20,22-dihydroxycholesterol + 2 oxidized [adrenodoxin] + H2O [RHEA:34339]
  (20R,22R)-20,22-dihydroxycholesterol + 2 reduced [adrenodoxin] + O2 + 2 H(+) => 4-methylpentanal + pregnenolone + 2 oxidized [adrenodoxin] + 2 H2O [RHEA:34343]
  Cofactors: heme
  Location: Mitochondrion inner membrane; Peripheral membrane protein
  Function: A cytochrome P450 monooxygenase that catalyzes the side-chain hydroxylation and cleavage of cholesterol to pregnenolone, the precursor of most steroid hormones. Catalyzes three sequential oxidation reactions of cholesterol, namely the hydroxylation at C22 followed with the hydroxylation at C20 to yield 20R,22R-hydroxycholesterol that is further cleaved between C20 and C22 to yield the C21-steroid pregnenolone and 4-methylpentanal. Mechanistically, uses molecular oxygen inserting one oxygen atom into a substrate and reducing the second into a water molecule. Two electrons are provided by NADPH via a two-protein mitochondrial transfer system comprising flavoprotein FDXR (adrenodoxin/ferredoxin reductase) and nonheme iron-sulfur protein FDX1 or FDX2 (adrenodoxin/ferredoxin).
  Evidence for the pathway: by similarity

Pathway: C21-steroid hormone metabolism (lipid metabolism) in Rattus norvegicus (Rat).
